Choline (part 17 of 28)
Mus musculus, Comparative Toxicogenomics Database, MeSH D002794

- [Methionine deficiency co-treated with Choline deficiency co-treated with Folic Acid deficiency] results in increased methylation of NKX6-1 gene (PMID 20938992)
- [Methionine deficiency co-treated with Choline deficiency co-treated with Folic Acid deficiency] results in decreased methylation of NKX6-2 gene (PMID 20938992)
- [Methionine co-treated with Choline co-treated with Folic Acid co-treated with Betaine co-treated with Vitamin B 12 co-treated with Zinc] results in decreased expression of NLRP12 mRNA (PMID 33549593)
- Atorvastatin inhibits the reaction [[Methionine deficiency co-treated with Choline deficiency] results in increased expression of NLRP3 mRNA] (PMID 37023836)
- Emodin inhibits the reaction [[Methionine deficiency co-treated with Choline deficiency] results in increased expression of NLRP3 mRNA] (PMID 37023836)
- [Methionine deficiency co-treated with Choline deficiency] results in increased expression of NLRP3 mRNA (PMID 37023836, 39500482)
- [Methionine deficiency co-treated with Choline deficiency] results in increased expression of NLRP3 protein (PMID 39500482)
- NLRP3 protein affects the reaction [[Methionine deficiency co-treated with Choline deficiency co-treated with Dietary Fats co-treated with cyanoginosin LR] results in increased expression of NOS2 protein] (PMID 34416350)
- NLRP3 protein affects the reaction [[Methionine deficiency co-treated with Choline deficiency co-treated with Dietary Fats co-treated with cyanoginosin LR] results in increased expression of PTGS2 protein] (PMID 34416350)
- NLRP3 protein affects the reaction [[Methionine deficiency co-treated with Choline deficiency co-treated with Dietary Fats co-treated with cyanoginosin LR] results in increased expression of S100B protein] (PMID 34416350)
- NLRP3 protein affects the reaction [[Methionine deficiency co-treated with Choline deficiency co-treated with Dietary Fats] promotes the reaction [cyanoginosin LR results in decreased expression of TJP1 protein]] (PMID 34416350)
- NLRP3 protein affects the reaction [[Methionine deficiency co-treated with Choline deficiency co-treated with Dietary Fats] promotes the reaction [cyanoginosin LR results in increased expression of TNF protein]] (PMID 34416350)
- NLRP3 protein affects the reaction [[Methionine deficiency co-treated with Choline deficiency] results in increased expression of TIMP1 mRNA] (PMID 39500482)
- NLRP3 protein affects the reaction [[Methionine deficiency co-treated with Choline deficiency] results in increased expression of TIMP1 protein] (PMID 39500482)
- rhein inhibits the reaction [[Methionine deficiency co-treated with Choline deficiency] results in increased expression of NLRP3 mRNA] (PMID 37023836)
- Ursolic Acid inhibits the reaction [[Methionine deficiency co-treated with Choline deficiency] results in increased expression of NLRP3 mRNA] (PMID 39500482)
- Ursolic Acid inhibits the reaction [[Methionine deficiency co-treated with Choline deficiency] results in increased expression of NLRP3 protein] (PMID 39500482)
- [Methionine deficiency co-treated with Choline deficiency co-treated with Folic Acid deficiency] results in increased methylation of NLRP6 gene (PMID 20938992)
- [Methionine deficiency co-treated with Choline deficiency co-treated with Folic Acid deficiency] results in increased methylation of NLRX1 gene (PMID 20938992)
- [Methionine deficiency co-treated with Choline deficiency co-treated with Folic Acid deficiency] results in decreased methylation of and results in increased expression of NMB (PMID 20938992)
- [Methionine deficiency co-treated with Choline deficiency co-treated with Folic Acid deficiency] results in decreased methylation of NMB gene (PMID 20938992)
- [Methionine deficiency co-treated with Choline deficiency co-treated with Folic Acid deficiency] results in increased expression of NMB mRNA (PMID 20938992)
- [Methionine deficiency co-treated with Choline deficiency co-treated with Folic Acid deficiency] results in decreased methylation of NME2 gene (PMID 20938992)
- [Methionine deficiency co-treated with Choline deficiency co-treated with Folic Acid deficiency] results in increased expression of NME5 mRNA (PMID 20938992)
- [Methionine deficiency co-treated with Choline deficiency co-treated with Folic Acid deficiency] results in increased methylation of NMNAT2 gene (PMID 20938992)
- [Methionine deficiency co-treated with Choline deficiency co-treated with Folic Acid deficiency] results in decreased expression of NMT2 mRNA (PMID 20938992)
- [Methionine deficiency co-treated with Choline deficiency co-treated with Folic Acid deficiency] results in increased methylation of NOB1 gene (PMID 20938992)
- [Methionine deficiency co-treated with Choline deficiency co-treated with Folic Acid deficiency] results in decreased expression of NOCT mRNA (PMID 20938992)
- [Methionine deficiency co-treated with Choline deficiency co-treated with Folic Acid deficiency] results in increased methylation of NODAL gene (PMID 20938992)
- [Methionine deficiency co-treated with Choline deficiency co-treated with Folic Acid deficiency] results in increased methylation of NOG gene (PMID 20938992)
- [Methionine deficiency co-treated with Choline deficiency co-treated with Folic Acid deficiency] results in increased expression of NOL3 mRNA (PMID 20938992)
- [Methionine deficiency co-treated with Choline deficiency co-treated with Dietary Fats] affects the expression of NOS2 mRNA (PMID 31678261)
- [Methionine deficiency co-treated with Choline deficiency co-treated with Dietary Fats co-treated with cyanoginosin LR] results in increased expression of NOS2 protein (PMID 34416350)
- [Methionine deficiency co-treated with Choline deficiency] results in increased expression of NOS2 mRNA (PMID 25712622, 28133511)
- [mifobate co-treated with Methionine deficiency co-treated with Choline deficiency co-treated with Dietary Fats] results in increased expression of NOS2 mRNA (PMID 31678261)
- Quercetin inhibits the reaction [[Methionine deficiency co-treated with Choline deficiency] results in increased expression of NOS2 mRNA] (PMID 25712622)
- Rosiglitazone affects the reaction [[Methionine deficiency co-treated with Choline deficiency co-treated with Dietary Fats] affects the expression of NOS2 mRNA] (PMID 31678261)
- Ursolic Acid inhibits the reaction [Choline results in increased expression of NOS3 protein] (PMID 27567547)
- [Methionine deficiency co-treated with Choline deficiency co-treated with Folic Acid deficiency] results in increased methylation of NOVA2 gene (PMID 20938992)
- [Choline deficiency co-treated with Folic Acid deficiency co-treated with Methionine deficiency] results in decreased expression of NOX4 mRNA (PMID 29127188)
- [Methionine deficiency co-treated with Choline deficiency co-treated with Folic Acid deficiency] results in increased expression of NOXA1 mRNA (PMID 20938992)
- [Methionine deficiency co-treated with Choline deficiency co-treated with Folic Acid deficiency] results in decreased methylation of NPAS1 gene (PMID 20938992)
- [Methionine deficiency co-treated with Choline deficiency co-treated with Folic Acid deficiency] results in increased methylation of NPAS3 gene (PMID 20938992)
- [Methionine deficiency co-treated with Choline deficiency co-treated with Folic Acid deficiency] results in decreased methylation of NPCD gene (PMID 20938992)
- [Methionine deficiency co-treated with Choline deficiency co-treated with Folic Acid deficiency] results in increased expression of NPDC1 mRNA (PMID 20938992)
- [Methionine deficiency co-treated with Choline deficiency co-treated with Folic Acid deficiency] results in increased expression of NPHP1 mRNA (PMID 20938992)
- [Methionine deficiency co-treated with Choline deficiency co-treated with Folic Acid deficiency] results in increased methylation of NPHP1 gene (PMID 20938992)
- [Methionine deficiency co-treated with Choline deficiency co-treated with Folic Acid deficiency] results in increased methylation of NPHP3 gene (PMID 20938992)
- [Methionine deficiency co-treated with Choline deficiency co-treated with Folic Acid deficiency] results in increased expression of NPHP4 mRNA (PMID 20938992)
- [Methionine deficiency co-treated with Choline deficiency co-treated with Folic Acid deficiency] results in decreased methylation of NPM3 gene (PMID 20938992)
- [Methionine deficiency co-treated with Choline deficiency co-treated with aroclor 1260] results in increased expression of NPPA mRNA (PMID 28163111)
- [Methionine deficiency co-treated with Choline deficiency co-treated with Folic Acid deficiency] results in decreased methylation of NPPC gene (PMID 20938992)
- [Methionine deficiency co-treated with Choline deficiency co-treated with Folic Acid deficiency] results in increased methylation of NPTX2 gene (PMID 20938992)
- [Methionine deficiency co-treated with Choline deficiency co-treated with Folic Acid deficiency] results in increased expression of NPY mRNA (PMID 20938992)
- 3,4,5,3',4'-pentachlorobiphenyl promotes the reaction [[Methionine deficiency co-treated with Choline deficiency] results in increased expression of NQO1 mRNA] (PMID 28163111)
- [Choline deficiency co-treated with Methionine deficiency] results in increased expression of NQO1 mRNA (PMID 20350562)
- [Methionine deficiency co-treated with Choline deficiency] results in increased expression of NQO1 mRNA (PMID 18488193, 28163111)
- oltipraz promotes the reaction [[Methionine deficiency co-treated with Choline deficiency] results in increased expression of NQO1 mRNA] (PMID 18488193)
- [Methionine deficiency co-treated with Choline deficiency co-treated with Fenofibrate] results in increased expression of NR0B2 mRNA (PMID 19593819)
- [Methionine deficiency co-treated with Choline deficiency] results in increased expression of NR0B2 mRNA (PMID 25712622)
- NR0B2 protein promotes the reaction [Fenofibrate inhibits the reaction [[Methionine deficiency co-treated with Choline deficiency] results in increased expression of SERPINE1 mRNA]] (PMID 19593819)
- NR0B2 protein promotes the reaction [Fenofibrate inhibits the reaction [[Methionine deficiency co-treated with Choline deficiency] results in increased expression of SREBF1 mRNA]] (PMID 19593819)
- NR0B2 protein promotes the reaction [Fenofibrate inhibits the reaction [[Methionine deficiency co-treated with Choline deficiency] results in increased expression of TGFB1 mRNA]] (PMID 19593819)
- NR0B2 protein promotes the reaction [Fenofibrate inhibits the reaction [[Methionine deficiency co-treated with Choline deficiency] results in increased expression of TIMP1 mRNA]] (PMID 19593819)
- NR0B2 protein promotes the reaction [Fenofibrate inhibits the reaction [[Methionine deficiency co-treated with Choline deficiency] results in increased expression of TNF mRNA]] (PMID 19593819)
- Quercetin inhibits the reaction [[Methionine deficiency co-treated with Choline deficiency] results in increased expression of NR0B2 mRNA] (PMID 25712622)
- [Methionine deficiency co-treated with Choline deficiency co-treated with Folic Acid deficiency] results in increased methylation of NR1D2 gene (PMID 20938992)
- [Methionine deficiency co-treated with Choline deficiency co-treated with Folic Acid deficiency] results in decreased methylation of NR1H2 gene (PMID 20938992)
- [Methionine deficiency co-treated with Choline deficiency co-treated with Folic Acid deficiency] results in decreased expression of NR1I2 mRNA (PMID 20938992)
- [Methionine deficiency co-treated with Choline deficiency] results in increased expression of NR1I2 mRNA (PMID 18488193)
- [Methionine deficiency co-treated with Choline deficiency co-treated with Folic Acid deficiency] results in decreased expression of NR2C1 mRNA (PMID 20938992)
- [Methionine deficiency co-treated with Choline deficiency co-treated with Folic Acid deficiency] results in decreased expression of NR2F2 mRNA (PMID 20938992)
- [Methionine deficiency co-treated with Choline deficiency co-treated with Folic Acid deficiency] results in decreased methylation of NR2F2 gene (PMID 20938992)
- [Methionine deficiency co-treated with Choline deficiency co-treated with Folic Acid deficiency] results in decreased methylation of NR3C1 gene (PMID 20938992)
- [Methionine deficiency co-treated with Choline deficiency co-treated with Folic Acid deficiency] results in increased methylation of NR3C2 gene (PMID 20938992)
- [Methionine deficiency co-treated with Choline deficiency co-treated with Folic Acid deficiency] results in decreased methylation of NR4A2 gene (PMID 20938992)
- [Methionine deficiency co-treated with Choline deficiency co-treated with Folic Acid deficiency] results in increased methylation of and results in decreased expression of NR5A2 (PMID 20938992)
- [Methionine deficiency co-treated with Choline deficiency co-treated with Folic Acid deficiency] results in increased methylation of NR5A2 gene (PMID 20938992)
- [Methionine deficiency co-treated with Choline deficiency co-treated with Folic Acid deficiency] results in increased expression of NRADD mRNA (PMID 20938992)
- Choline inhibits the reaction [Sodium Fluoride results in decreased expression of NRAS mRNA] (PMID 27664006)
- [Methionine deficiency co-treated with Choline deficiency co-treated with Folic Acid deficiency] results in increased methylation of NRBP1 gene (PMID 20938992)
- [Methionine deficiency co-treated with Choline deficiency co-treated with Folic Acid deficiency] results in increased methylation of NRBP2 gene (PMID 20938992)
- [Methionine deficiency co-treated with Choline deficiency co-treated with Folic Acid deficiency] results in increased expression of NRG1 mRNA (PMID 20938992)
- [Methionine deficiency co-treated with Choline deficiency co-treated with Folic Acid deficiency] results in decreased methylation of NRIP1 gene (PMID 20938992)
- [Methionine deficiency co-treated with Choline deficiency co-treated with Folic Acid deficiency] results in decreased methylation of and results in increased expression of NRM (PMID 20938992)
- [Methionine deficiency co-treated with Choline deficiency co-treated with Folic Acid deficiency] results in decreased methylation of NRM gene (PMID 20938992)
- [Methionine deficiency co-treated with Choline deficiency co-treated with Folic Acid deficiency] results in decreased expression of NRP1 mRNA (PMID 20938992)
- [Methionine deficiency co-treated with Choline deficiency co-treated with Folic Acid deficiency] results in increased expression of NRXN2 mRNA (PMID 20938992)
- [Methionine deficiency co-treated with Choline deficiency co-treated with Folic Acid deficiency] results in decreased methylation of NSG1 gene (PMID 20938992)
- [Methionine deficiency co-treated with Choline deficiency co-treated with Folic Acid deficiency] results in increased methylation of NSUN7 gene (PMID 20938992)
- [Methionine deficiency co-treated with Choline deficiency co-treated with Folic Acid deficiency] results in increased expression of NT5DC2 mRNA (PMID 20938992)
- [Choline deficiency co-treated with Folic Acid deficiency co-treated with Methionine deficiency] results in increased expression of NT5E mRNA (PMID 29127188)
- [Methionine deficiency co-treated with Choline deficiency co-treated with Folic Acid deficiency] results in increased expression of NT5E mRNA (PMID 20938992)
- [Methionine deficiency co-treated with Choline deficiency co-treated with Folic Acid deficiency] results in decreased expression of NTN3 mRNA (PMID 20938992)
- [Methionine deficiency co-treated with Choline deficiency co-treated with Folic Acid deficiency] results in decreased methylation of NTNG1 gene (PMID 20938992)
- [Dietary Fats co-treated with Choline deficiency] results in increased expression of NTRK2 mRNA (PMID 29246445)
- [Methionine deficiency co-treated with Choline deficiency co-treated with Folic Acid deficiency] results in increased expression of NTRK2 mRNA (PMID 20938992)
- PANX1 gene mutant form inhibits the reaction [[Dietary Fats co-treated with Choline deficiency] results in increased expression of NTRK2 mRNA] (PMID 29246445)
- [Methionine deficiency co-treated with Choline deficiency co-treated with Folic Acid deficiency] results in decreased methylation of NTRK3 gene (PMID 20938992)
- [Methionine deficiency co-treated with Choline deficiency co-treated with Folic Acid deficiency] results in increased methylation of NUAK1 gene (PMID 20938992)
- [Methionine deficiency co-treated with Choline deficiency co-treated with Folic Acid deficiency] results in increased expression of NUCB2 mRNA (PMID 20938992)
- [Methionine deficiency co-treated with Choline deficiency co-treated with Folic Acid deficiency] results in increased methylation of NUCB2 gene (PMID 20938992)
- [Methionine deficiency co-treated with Choline deficiency co-treated with Folic Acid deficiency] results in increased expression of NUDT18 mRNA (PMID 20938992)
- [Methionine deficiency co-treated with Choline deficiency co-treated with Folic Acid deficiency] results in decreased methylation of NUDT19 gene (PMID 20938992)
- [Choline deficiency co-treated with Folic Acid deficiency co-treated with Methionine deficiency] results in decreased expression of NUDT7 mRNA (PMID 29127188)
- [Methionine deficiency co-treated with Choline deficiency co-treated with Folic Acid deficiency] results in increased expression of NUF2 mRNA (PMID 20938992)
- [Methionine deficiency co-treated with Choline deficiency co-treated with Folic Acid deficiency] results in decreased methylation of NUP153 gene (PMID 20938992)
- [Methionine deficiency co-treated with Choline deficiency co-treated with Folic Acid deficiency] results in decreased expression of NUP155 mRNA (PMID 20938992)
- [Methionine deficiency co-treated with Choline deficiency co-treated with Folic Acid deficiency] results in increased expression of NUPR1 mRNA (PMID 20938992)
- [Methionine deficiency co-treated with Choline deficiency co-treated with Folic Acid deficiency] results in increased expression of NUSAP1 mRNA (PMID 20938992)
- [Methionine deficiency co-treated with Choline deficiency co-treated with Folic Acid deficiency] results in increased expression of NUTF2 mRNA (PMID 20938992)
- [Methionine deficiency co-treated with Choline deficiency co-treated with Folic Acid deficiency] results in increased methylation of NXN gene (PMID 20938992)
- [Methionine deficiency co-treated with Choline deficiency co-treated with Folic Acid deficiency] results in decreased methylation of NXPH1 gene (PMID 20938992)
- [Methionine deficiency co-treated with Choline deficiency co-treated with Folic Acid deficiency] results in decreased methylation of OAZ1 gene (PMID 20938992)
- [Methionine deficiency co-treated with Choline deficiency co-treated with Folic Acid deficiency] results in decreased methylation of OBSL1 gene (PMID 20938992)
- [Methionine deficiency co-treated with Choline deficiency co-treated with Folic Acid deficiency] results in decreased methylation of and results in increased expression of OCLN (PMID 20938992)
- [Methionine deficiency co-treated with Choline deficiency co-treated with Folic Acid deficiency] results in increased methylation of OCLN gene (PMID 20938992)
- [Methionine deficiency co-treated with Choline deficiency co-treated with Folic Acid deficiency] results in increased expression of OCRL mRNA (PMID 20938992)
- [Methionine deficiency co-treated with Choline deficiency co-treated with Folic Acid deficiency] results in increased expression of ODC1 mRNA (PMID 20938992)
- [Methionine deficiency co-treated with Choline deficiency co-treated with Folic Acid deficiency] results in decreased expression of OGA mRNA (PMID 20938992)
- [Methionine deficiency co-treated with Choline deficiency co-treated with Folic Acid deficiency] results in increased methylation of OGDH gene (PMID 20938992)
- [Methionine deficiency co-treated with Choline deficiency co-treated with Folic Acid deficiency] results in decreased expression of OGFOD1 mRNA (PMID 20938992)
- [Methionine deficiency co-treated with Choline deficiency co-treated with Folic Acid deficiency] results in decreased methylation of OGFOD2 gene (PMID 20938992)
- [Methionine deficiency co-treated with Choline deficiency co-treated with Folic Acid deficiency] results in decreased expression of OIT3 mRNA (PMID 20938992)
- [Methionine deficiency co-treated with Choline deficiency co-treated with Folic Acid deficiency] results in increased expression of OLFML3 mRNA (PMID 20938992)
- [Methionine deficiency co-treated with Choline deficiency co-treated with Folic Acid deficiency] results in increased methylation of OLIG2 gene (PMID 20938992)
- [Methionine deficiency co-treated with Choline deficiency co-treated with Folic Acid deficiency] results in decreased methylation of OLIG3 gene (PMID 20938992)
- [Methionine deficiency co-treated with Choline deficiency co-treated with Folic Acid deficiency] results in increased methylation of ONECUT1 gene (PMID 20938992)
- [Methionine deficiency co-treated with Choline deficiency co-treated with Folic Acid deficiency] results in increased methylation of and results in decreased expression of ONECUT2 (PMID 20938992)
- [Methionine deficiency co-treated with Choline deficiency co-treated with Folic Acid deficiency] results in increased methylation of ONECUT2 gene (PMID 20938992)
- [Methionine deficiency co-treated with Choline deficiency co-treated with Folic Acid deficiency] results in increased expression of OPHN1 mRNA (PMID 20938992)
- [Methionine deficiency co-treated with Choline deficiency co-treated with Folic Acid deficiency] results in decreased expression of OR10P1 mRNA (PMID 20938992)
- [Methionine deficiency co-treated with Choline deficiency co-treated with Folic Acid deficiency] results in decreased expression of OR12E13 mRNA (PMID 20938992)
- [Methionine deficiency co-treated with Choline deficiency co-treated with Folic Acid deficiency] results in decreased expression of OR14J3 mRNA (PMID 20938992)
- [Methionine deficiency co-treated with Choline deficiency co-treated with Folic Acid deficiency] results in decreased expression of OR2O1 mRNA (PMID 20938992)
- [Methionine deficiency co-treated with Choline deficiency co-treated with Folic Acid deficiency] results in increased expression of OR2Y13 mRNA (PMID 20938992)
- [Methionine deficiency co-treated with Choline deficiency co-treated with Folic Acid deficiency] results in decreased expression of OR4C110 mRNA (PMID 20938992)
- [Methionine deficiency co-treated with Choline deficiency co-treated with Folic Acid deficiency] results in increased expression of OR4C35 mRNA (PMID 20938992)
- [Methionine deficiency co-treated with Choline deficiency co-treated with Folic Acid deficiency] results in decreased expression of OR9G8 mRNA (PMID 20938992)
- [Methionine deficiency co-treated with Choline deficiency co-treated with Folic Acid deficiency] results in decreased methylation of ORAI1 gene (PMID 20938992)
- [Methionine deficiency co-treated with Choline deficiency co-treated with Folic Acid deficiency] results in increased expression of ORAI2 mRNA (PMID 20938992)
- [Dietary Fats co-treated with Choline deficiency] results in decreased expression of ORM1 mRNA (PMID 29246445)
- PANX1 gene mutant form promotes the reaction [[Dietary Fats co-treated with Choline deficiency] results in decreased expression of ORM1 mRNA] (PMID 29246445)
- [Methionine deficiency co-treated with Choline deficiency co-treated with Folic Acid deficiency] results in increased expression of ORM3 mRNA (PMID 20938992)
- [Methionine deficiency co-treated with Choline deficiency co-treated with Folic Acid deficiency] results in decreased methylation of OSBP2 gene (PMID 20938992)
- [Methionine deficiency co-treated with Choline deficiency co-treated with Folic Acid deficiency] results in decreased methylation of OSBPL1A gene (PMID 20938992)
- [Methionine deficiency co-treated with Choline deficiency co-treated with Folic Acid deficiency] results in increased methylation of OSBPL6 gene (PMID 20938992)
- [Methionine deficiency co-treated with Choline deficiency co-treated with Folic Acid deficiency] results in increased expression of OSBPL7 mRNA (PMID 20938992)
- [Methionine deficiency co-treated with Choline deficiency co-treated with Folic Acid deficiency] results in decreased methylation of OSGIN2 gene (PMID 20938992)
- [Methionine deficiency co-treated with Choline deficiency co-treated with Folic Acid deficiency] results in increased expression of OSMR mRNA (PMID 20938992)
- [Methionine deficiency co-treated with Choline deficiency co-treated with Folic Acid deficiency] results in decreased methylation of OSR2 gene (PMID 20938992)
- [Methionine deficiency co-treated with Choline deficiency co-treated with Folic Acid deficiency] results in decreased methylation of OTOP1 gene (PMID 20938992)
- [Methionine deficiency co-treated with Choline deficiency co-treated with Folic Acid deficiency] results in decreased methylation of OTP gene (PMID 20938992)
- [Methionine deficiency co-treated with Choline deficiency co-treated with Folic Acid deficiency] results in increased methylation of OTUB2 gene (PMID 20938992)
- [Methionine deficiency co-treated with Choline deficiency co-treated with Folic Acid deficiency] results in decreased expression of OTUD5 mRNA (PMID 20938992)
- [Methionine deficiency co-treated with Choline deficiency co-treated with Folic Acid deficiency] results in decreased methylation of OTUD5 gene (PMID 20938992)
- [Methionine deficiency co-treated with Choline deficiency co-treated with Folic Acid deficiency] results in decreased methylation of OTX1 gene (PMID 20938992)
- [Methionine deficiency co-treated with Choline deficiency co-treated with Folic Acid deficiency] results in increased methylation of OTX2 gene (PMID 20938992)
- [Methionine deficiency co-treated with Choline deficiency co-treated with Folic Acid deficiency] results in increased expression of OXCT1 mRNA (PMID 20938992)
- [Methionine deficiency co-treated with Choline deficiency co-treated with Folic Acid deficiency] results in decreased expression of P2RX3 mRNA (PMID 20938992)
- [Methionine deficiency co-treated with Choline deficiency co-treated with Folic Acid deficiency] results in increased expression of P2RX7 mRNA (PMID 20938992)
- [Methionine deficiency co-treated with Choline deficiency co-treated with Folic Acid deficiency] results in increased expression of P2RY10 mRNA (PMID 20938992)
- [Methionine deficiency co-treated with Choline deficiency co-treated with Folic Acid deficiency] results in increased expression of P2RY14 mRNA (PMID 20938992)
- [Methionine deficiency co-treated with Choline deficiency co-treated with Folic Acid deficiency] results in increased methylation of P2RY2 gene (PMID 20938992)
- [Methionine deficiency co-treated with Choline deficiency co-treated with Folic Acid deficiency] results in increased expression of P2RY6 mRNA (PMID 20938992)
- [Methionine deficiency co-treated with Choline deficiency co-treated with Folic Acid deficiency] results in increased expression of P3H3 mRNA (PMID 20938992)
- [Methionine deficiency co-treated with Choline deficiency co-treated with Folic Acid deficiency] results in decreased expression of P4HA2 mRNA (PMID 20938992)
- [Methionine deficiency co-treated with Choline deficiency co-treated with Folic Acid deficiency] results in decreased methylation of PA2G4 gene (PMID 20938992)
- [Methionine deficiency co-treated with Choline deficiency co-treated with Folic Acid deficiency] results in decreased methylation of PABPC1 gene (PMID 20938992)
- [Methionine deficiency co-treated with Choline deficiency co-treated with Folic Acid deficiency] results in decreased methylation of PACC1 gene (PMID 20938992)
- [Methionine deficiency co-treated with Choline deficiency co-treated with Folic Acid deficiency] results in increased expression of PACRG mRNA (PMID 20938992)
- [Methionine deficiency co-treated with Choline deficiency co-treated with Folic Acid deficiency] results in decreased expression of PAFAH2 mRNA (PMID 20938992)
- [Methionine deficiency co-treated with Choline deficiency co-treated with Folic Acid deficiency] results in decreased expression of PAICS mRNA (PMID 20938992)
- [Choline deficiency co-treated with Folic Acid deficiency co-treated with Methionine deficiency] results in increased expression of PAK1 mRNA (PMID 29127188)
- [Methionine deficiency co-treated with Choline deficiency co-treated with Folic Acid deficiency] results in increased expression of PAK1 mRNA (PMID 20938992)
- [Methionine deficiency co-treated with Choline deficiency co-treated with Folic Acid deficiency] results in increased methylation of PAK4 gene (PMID 20938992)
- [Methionine deficiency co-treated with Choline deficiency co-treated with Folic Acid deficiency] results in decreased expression of PALLD mRNA (PMID 20938992)
- [Methionine deficiency co-treated with Choline deficiency co-treated with Folic Acid deficiency] results in increased expression of PALM mRNA (PMID 20938992)
